Ortholog: G protein-coupled receptor 158
KEGG ortholog K08469
Symbol: GPR158

Functional classification:
* KEGG Orthology (KO) > Brite Hierarchies > Protein families: signaling and cellular processes > G protein-coupled receptors
* G protein-coupled receptors > Metabotropic glutamate receptor family > Unclassified GPCRs

Genes in model organisms:
* Homo sapiens (human): GPR158
* Mus musculus (house mouse): Gpr158
* Drosophila melanogaster (fruit fly): CG43795
* Rattus norvegicus (rat): Gpr158
* Danio rerio (zebrafish): gpr158b, gpr158a

References:
* Orlandi C et al. Orphan Receptor GPR158 Is an Allosteric Modulator of RGS7 Catalytic Activity with an Essential Role in Dictating Its Expression and Localization in the Brain. J Biol Chem 290:13622-39 (2015) doi:10.1074/jbc.M115.645374
